Organism: Homo sapiens

Regulation collected from pathway and interaction resources:
Binding partners, no direction known: CLP1+PCF11 [SPIKE; PMID 20211174]; CSTF1+CSTF2+CSTF3 [SPIKE; PMID 20211174]

Intercellular roles and location: intracellular

Target: CPSF6+NUDT21
Identifier: complex of O43809_Q16630